MNXR142510: Microsomal beta-keto-reductase

Reaction: 3-hydroxy-C24-CoA (MNXM10015) + NADP(+) (MNXM5) = 3-keto-C24-CoA (MNXM10046) + NADPH (MNXM738702)
Not balanced or not checked.
Compounds:
- 3-hydroxy-C24-CoA (MNXM10015; seedM:cpd16774)
- NADP(+) (MNXM5; chebi:58349), C21H25N7O17P3, charge -3, SMILES NC(=O)C1=CC=C[N+]([C@@H]2O[C@H](COP(=O)([O-])OP(=O)([O-])OC[C@H]3O[C@@H](N4C=NC5=C4N=CN=C5N)[C@H](OP(=O)([O-])[O-])[C@@H]3O)[C@@H](O)[C@H]2O)=C1
- 3-keto-C24-CoA (MNXM10046; seedM:cpd16786)
- NADPH (MNXM738702; chebi:57783), C21H26N7O17P3, charge -4, SMILES NC(=O)C1=CN([C@@H]2O[C@H](COP(=O)([O-])OP(=O)([O-])OC[C@H]3O[C@@H](N4C=NC5=C4N=CN=C5N)[C@H](OP(=O)([O-])[O-])[C@@H]3O)[C@@H](O)[C@H]2O)C=CC1

The same reaction in each source database:
- ModelSEED rxn13004 (Microsomal beta-keto-reductase; IFA38_6): NADPH + H+ + 3-keto-C24-CoA = NADP + 3-hydroxy-C24-CoA
